The A15.5L Viroporin (A15.5L-VP) Family (TC 1.A.143)

Transporter Classification Database family. Class 1: Channels/Pores; subclass 1.A: α-Type Channels. 3 transport systems.

1.A.143.1.1  The A15.5L Viroporin of 53 aas and 2 TMSs at residues 7 - 24 and 30 - 50 (Basu et al. 2023).
  Example: The A15.5L Viroporin of Monkeypox virus
  Substrates: ion
  Protein: WBK62635.1 - A15.5L - Monkeypox virus - 2 TMS

1.A.143.1.2  Uncharacterized protein of 53 aas and 2 TMSs. Putative viroporin.
  Example: UP (viroporin) of Finch poxvirus
  Substrates: ion
  Protein: UOX38840.1 - protein of unknown function (DUF1029) - Finch poxvirus - 2 TMS

1.A.143.1.3  MC119L viroporin protein homolog of 53 aas and 2 TMSs.
  Example: MC119L viroporin of Molluscum contagijosum virus, subtype 1
  Substrates: ion
  Protein: NP_044070.1 - MC119L - Molluscum contagiosum virus subtype 1 - 2 TMS